Drug: Zegocractin (USAN/INN)
KEGG drug D13009

Properties
* Formula: C19H11ClF3N3O3
* Exact mass: 421.0441
* Mol weight: 421.75

Efficacy
* Anti-inflammatory, Immunomodulator, Calcium release activated calcium channel blocker

Targets
* ORAI1

Pathways of the targets
* Calcium signaling pathway (hsa04020)
* cAMP signaling pathway (hsa04024)

Classification
* Target-based classification of drugs > Ion channels > Other ion channels > Calcium channel > ORAI1

Comment
* Treatment of acute inflammatory and immunologic diseases

Cross-references
* CAS: 1713240-67-5
* PubChem: 504099525
